STO 609
Bos taurus, Comparative Toxicogenomics Database, MeSH C458525

Interactions in context:
- STO 609 inhibits the reaction [Simvastatin results in increased phosphorylation of STK11 protein] (PMID 19332549)
